Mesenchymal stem cells-derived extracellular vesicles ameliorate Alzheimer’s disease in rat models via the microRNA-29c-3p/BACE1 axis and the Wnt/Beta-catenin pathway
Mesenchymal stem cells-derived extracellular vesicles ameliorate Alzheimer’s disease in rat models via the microRNA-29c-3p/BACE1 axis and the Wnt/β-catenin pathway. Sha Sha, et al. Aging (Albany NY). 2021 Jun 15;13(11):15285-15306. PMC8221351, F9

BM-MSC-EVs-carried miR-29c-3p inhibits BACE1 in AD. BM-MSC-EVs could be internalized by neuronal cells and then released their carried miR-29c-3p to upregulate miR-29c-3p expression in neurons. The upregulation of miR-29c-3p inhibited BACE1 and then activated the Wnt/β-catenin pathway to reduce levels of Aβ1-42 and inflammatory cytokine (IL-1β, IL-6 and TNF-α), thereby playing a therapeutic role in the treatment of AD.

Text mining of the figure suggests these Homo sapiens genes: WNT3A, CTNNB1, BACE1
